killer cell immunoglobulin-like receptor 2DL4
KEGG ortholog K24231
Symbol: KIR2DL4, CD158D

Pathways
- Cellular senescence (map04218)
- Antigen processing and presentation (map04612)

Functional classification
- KEGG Orthology (KO) > Brite Hierarchies > Protein families: signaling and cellular processes > CD molecules
- CD molecules > Proteins

Genes in model organisms
- Homo sapiens (human): KIR2DL4

References
- Selvakumar A et al. NK cell receptor gene of the KIR family with two IG domains but highest homology to KIR receptors with three IG domains. Tissue Antigens 48:285-94 (1996) PMID:8946682
